Organism: Homo sapiens
Source: miRTarBase
Content: experimentally tested microRNA to target interactions; genes are those of the organism named

Repressed targets with strong evidence (1):
- LAMTOR3 (late endosomal/lysosomal adaptor, MAPK and MTOR activator 3): Luciferase reporter assay, Western blotting, qRT-PCR (site UCUGUGAUAUACGUGUGUGUGUGUGUGUAUAUAGCAUAUGUGUAUACAU); PMID 35959437

Weak evidence from EMSA, PMID 23827811 (1):
- TARDBP (TAR DNA binding protein)

Weak evidence from HITS-CLIP, PMID 19536157 (19):
FRMPD3, GDF11, GRIN2A, MPEG1, NMNAT1, NUP205, OVOL1, PET117, PPARGC1A, RAPH1, RASSF2, RBM41, RIOX2, SORBS3, SPCS2, SYNRG, TMED9, TRAPPC6B, TRERF1

Weak evidence from HITS-CLIP, PMID 21572407 (19):
ZBED3, SRGAP2, SNRK, B4GALT6, FAM47E-STBD1, ZNF264, CHAF1B, STAM, ADAMTS9, GREB1L, C18orf32, WDTC1, CCN4, CALHM5, PAPPA, NR2C2, SIK3, FHIP2A, STYX

Weak evidence from HITS-CLIP, PMID 22927820 (1):
- BAZ2A (bromodomain adjacent to zinc finger domain 2A)

Weak evidence from HITS-CLIP, PMID 23313552 (6):
- LYPD3 (LY6/PLAUR domain containing 3)
- ALDH1A3 (aldehyde dehydrogenase 1 family member A3)
- CPNE8 (copine 8)
- F2RL1 (F2R like trypsin receptor 1)
- KHDC4 (KH domain containing 4, pre-mRNA splicing factor)
- NRIP1 (nuclear receptor interacting protein 1)

Weak evidence from HITS-CLIP, PMID 23824327 (492):
PRRG3, RAET1E, STAT5B, SEL1L3, GOLGA7B, SOCS7, FAM107B, SRCAP, STX7, SLC44A1, FAM169BP, DCAF12, MARCHF5, PSD4, SLC1A4, SLC5A8, PAPOLA, GPRIN3, SREK1, GJD2, SGPL1, AKAIN1, FBXL18, PLEKHG7, MICA,
KIF13A, CLN6, ZNF585A, FOXP1, EML4, TOR1B, ATXN7L3B, PTPN9, TNPO1, AQP3, BNC2, RASSF9, F11R, PPARGC1B, MTPN, ZFP1, JAZF1, CLNK, YAE1, IFNAR2, BPNT2, ZDHHC17, ADCYAP1R1, ARMC10, H2BC26,
RAB3GAP1, TCF20, ABCG8, OR1L3, NF2, SLC41A2, ENTHD1, CLSTN3, DSEL, ABHD13, TFAM, CYRIA, FOXF2, TSPAN14, GPR21, ATP1A3, CPSF6, CLCN7, CRLF1, CDH7, DHODH, TSPAN1, ZNF548, PKP1, SHROOM1,
CRIM1, ACAP2, GLCCI1, DNAH8, SLC7A11, USF3, NEURL1B, HLF, BSN, SPNS2, ANK3, MTO1, DGKG, DAAM2, CHRFAM7A, PADI2, CACUL1, IGF1R, ZNF175, BAMBI, SS18, TAF8, CXCL12, GNA14, DTNA,
MEAK7, SPTLC3, GRIPAP1, LONRF2, LONRF1, PAG1, FBXO45, CCDC77, CSNK1D, ZNF557, LINC02898, KLHL3, ADAM9, SLC5A7, GEMIN6, MVB12B, CBX8, DUSP6, GATA6, AAK1, LYRM7, CCDC149, NCOA3, GPC4, GRN,
NRG2, SUGT1, GDNF, FLVCR2, SLCO1B3, ARL5C, TLCD3A, ASTN2, NDUFS2, ZNF610, TNS3, EPG5, PHKA1, MMADHC, IGSF9, IL18RAP, ATXN3, GRK3, GPR78, TBC1D22A, GPX6, CLN8, COL9A1, GRIK3, FOXL1,
TMEM78, SPTA1, SPAG7, PLIN1, RSF1, C2orf72, UMPS, SYNPO2L, PEAK1, ELOF1, TCF15, RAD54L2, CADM3, PTCH1, C10orf67, SIGLEC15, IL21R, CACFD1, IBA57, HIF1AN, CD99, EMC10, GREM1, FOXI2, FXYD6,
DENND5B, PLEKHA8, KRTAP4-9, CDC50B, HDAC9, LRP8, ZFP14, CTDSPL, PNMA8A, BMP10, PLXNA4, CPE, GPRASP3, PALM2AKAP2, RABGAP1, SLC23A3, PHF8, SCN8A, ZNF878, MAPKAPK2, GOT1, SOX9, PPM1A, PDZD4, PNMA8B,
PTEN, ARL6IP6, FHOD1, RNF121, KLF7, SOD2, RIMS3, PIGS, TNRC6C, ALX1, ACOT9, NACC2, MOB3C, PDGFRA, PKD1, SLCO5A1, SLBP, H2AC18, DPY19L3, WWC2, MYO1H, EHD3, KCNJ5-AS1, P2RY1, BEX4,
NACC1, RORA, TCF7L2, DOK6, USP27X, METTL16, RUNX1, HSPA4, GASK1A, LRIG2, SPRING1, DENND2C, MPP2, B4GALT5, NUDT3, SLC36A1, CEP43, KYNU, TRAPPC6A, TUBD1, PTPN3, TCF12, AMPD3, TNFRSF13C, RBM23,
BMP5, CACNG8, NNT, IKBKG, ELK1, DDB1, CEP135, JAK2, ELK4, NAT16, ETS1, RPL18A, MYORG, VAPA, SPINT3, AGO3, CYP24A1, ZDHHC21, JAKMIP3, TOGARAM2, ACVR1B, NBPF14, FOXP4, PRSS21, PLAAT5,
QSOX2, NDRG4, SIK1, NUS1, GALNT17, PCNX1, CEP162, ADAT2, ATXN1, HUNK, ADRB3, PCDH7, RABL3, SMNDC1, FAT3, TANK, C1orf116, PINX1, RDX, CCDC174, ZNF280B, MLXIPL, CBX3, CISD2, GID4,
GOSR2, ITGA1, NPBWR1, MYSM1, IGF2BP1, ZNF730, ZNF764, STAG1, HEMGN, LIN52, ZKSCAN4, TNFSF4, CTTNBP2NL, SH3TC2, FZD2, CPA4, PACS1, ARL4C, CBY3, SLITRK4, KALRN, MDGA1, LAMP2, SRRM4, ATP2A2,
PARD3B, TMC7, SLFN13, SEMA4C, FGFR3, RAPGEF1, NANOS1, ATF7IP, MIOX, GPR173, GDPGP1, HLCS, ZBTB7C, ITPKB, NR2F2, FASLG, PLXDC2, BRD4, NUFIP2, ZXDA, TXNL4B, AKAP11, SPATA13, GABARAPL3, SYTL4,
AP5M1, PAX3, CNOT6, DSG2, PTBP3, GSK3B, STYK1, NPAP1, ZNF621, HS6ST3, STAT5A, MAPKAPK5, MOSMO, MYCBP, NUDT16, LSM14A, WT1, SAMD4A, ARPC4, C6, CHST15, GTPBP8, SMCHD1, PLXNC1, TMOD2,
ANTXR2, SLC30A4, VPS13D, CREB5, DRC5, TBCK, TBC1D2B, MED24, ABCC6, KCNA4, TAL1, KCNK5, TAS2R30, ZNF226, USH1G, ITPKC, SPOPL, MEF2D, PLEKHA2, CACNA1B, MMS22L, GCK, TMEM245, PARL, CEP72,
SLC22A4, FCN2, MYO16, MDN1, NAV1, CDH2, ING5, STK36, NPTX1, CRB2, CD36, NOS1AP, ICAM1, COBLL1, SLC25A44, GNAI1, RNF213, CRLS1, LRP6, POLR1G, FKBP9, WTIP, ZNF431, PTCHD1, CRY2,
SPOCK2, C1orf216, JPH2, TWIST1, CSMD2, RPAP2, MED13, CCDC91, CA8, MED16, KIRREL1, PPP1R1C, B3GALT5, AGO2, LONRF3, BMPR1A, MTF1, NFATC2, MACC1, ACOT2, PRMT8, LILRB1, DNAJC19, BTLA, STARD7,
MAP3K21, ASCC1, S1PR3, IQSEC3, LANCL3, ADAMTS4, ETFDH, FGFBP3, WNK3, RHBDL3, DUSP18, GLYR1, UBE2H, ZFX, GSTM5, ARNT, GSN, TRA2B, IFTAP, VAPB, QTMAN, COL12A1, ILRUN, PLA2G7, C21orf91,
CLEC4D, MTX3, SMAD2, WNT2B, SPATS2, TMEM35A, GRID1, LARP4B, MAP3K9, UNC5B, SEPTIN9, MLXIP, HIC2, LMX1A, STOML1, FAM174B, ZNF428

Weak evidence from HITS-CLIP, PMID 24906430 (118):
- TIPRL (TOR signaling pathway regulator)
- MUC15 (mucin 15, cell surface associated)
- TPGS2 (tubulin polyglutamylase complex subunit 2)
- NOTCH2NLA (notch 2 N-terminal like A)
- SGIP1 (SH3GL interacting endocytic adaptor 1)
- ASAH2 (N-acylsphingosine amidohydrolase 2)
- NFAT5 (nuclear factor of activated T cells 5)
- MED28 (mediator complex subunit 28)
- PDE3A (phosphodiesterase 3A)
- CD2AP (CD2 associated protein)
- FLT1 (fms related receptor tyrosine kinase 1)
- BGN (biglycan)
- TBC1D13 (TBC1 domain family member 13)
- BRD10 (bromodomain containing 10)
- WNT9A (Wnt family member 9A)
- PIWIL2 (piwi like RNA-mediated gene silencing 2)
- HRK (harakiri, BCL2 interacting protein)
- NECAB1 (N-terminal EF-hand calcium binding protein 1)
- PKNOX1 (PBX/knotted 1 homeobox 1)
- ABLIM1 (actin binding LIM protein 1)
- BACH2 (BACH transcriptional regulator 2)
- TMPPE (transmembrane protein with metallophosphoesterase domain)
- TBX4 (T-box transcription factor 4)
- TMEM79 (transmembrane protein 79)
- ASAH2B (N-acylsphingosine amidohydrolase 2B)
- PCK1 (phosphoenolpyruvate carboxykinase 1)
- CFAP418 (cilia and flagella associated protein 418)
- KCNB1 (potassium voltage-gated channel subfamily B member 1)
- REEP3 (receptor accessory protein 3)
- LNPEP (leucyl and cystinyl aminopeptidase)
- NSUN3 (NOP2/Sun RNA methyltransferase 3)
- GGA2 (golgi associated, gamma adaptin ear containing, ARF binding protein 2)
- FIG4 (FIG4 phosphoinositide 5-phosphatase)
- KIF5C (kinesin family member 5C)
- MBOAT2 (membrane bound glycerophospholipid O-acyltransferase 2)
- HMGCR (3-hydroxy-3-methylglutaryl-CoA reductase)
- PARN (poly(A)-specific ribonuclease)
- WNT7A (Wnt family member 7A)
- KCNJ10 (potassium inwardly rectifying channel subfamily J member 10)
- WDR3 (WD repeat domain 3)
- IGF2R (insulin like growth factor 2 receptor)
- STX1B (syntaxin 1B)
- MCTS1 (MCTS1 re-initiation and release factor)
- TMEM178B (transmembrane protein 178B)
- CDK6 (cyclin dependent kinase 6)
- HPS4 (HPS4 biogenesis of lysosomal organelles complex 3 subunit 2)
- TNFRSF21 (TNF receptor superfamily member 21)
- SEPTIN3 (septin 3)
- COPS7B (COP9 signalosome subunit 7B)
- SLC67A1-AS (SLC67A1 antisense RNA)
- CHRDL1 (chordin like 1)
- PRKX (protein kinase cAMP-dependent X-linked catalytic subunit)
- NLRP11 (NLR family pyrin domain containing 11)
- PRSS23 (serine protease 23)
- SEMA6D (semaphorin 6D)
- SMCO4 (single-pass membrane protein with coiled-coil domains 4)
- NMRK1 (nicotinamide riboside kinase 1)
- CHEK1 (checkpoint kinase 1)
- WSCD2 (WSC domain sialate O sulfotransferase 2)
- SYT1 (synaptotagmin 1)
- SLC30A3 (solute carrier family 30 member 3)
- DONSON (DNA replication fork stabilization factor DONSON)
- RASSF4 (Ras association domain family member 4)
- INKA2 (inka box actin regulator 2)
- SYT17 (synaptotagmin 17)
- GADL1 (GAD like acidic amino acid decarboxylase 1)
- SERBP1 (SERPINE1 mRNA binding protein 1)
- SMIM15 (small integral membrane protein 15)
- KIFC1 (kinesin family member C1)
- CAVIN4 (caveolae associated protein 4)
- UGT8 (UDP glycosyltransferase 8)
- CCDC9 (coiled-coil domain containing 9)
- EVI2A (ecotropic viral integration site 2A)
- PPIC (peptidylprolyl isomerase C)
- PABPC1L2A (poly(A) binding protein cytoplasmic 1 like 2A)
- DYNC1LI1 (dynein cytoplasmic 1 light intermediate chain 1)
- EHD2 (EH domain containing 2)
- BHLHE40 (basic helix-loop-helix family member e40)
- ZDHHC22 (zDHHC palmitoyltransferase 22)
- ANKLE1 (ankyrin repeat and LEM domain containing 1)
- RAPGEFL1 (Rap guanine nucleotide exchange factor like 1)
- MATN1 (matrilin 1)
- RNF152 (ring finger protein 152)
- SLFN5 (schlafen family member 5)
- PTGES (prostaglandin E synthase)
- FNBP1 (formin binding protein 1)
- LY6G6E (lymphocyte antigen 6 family member G6E (pseudogene))
- ZNF670 (zinc finger protein 670)
- SLC1A5 (solute carrier family 1 member 5)
- CPEB3 (cytoplasmic polyadenylation element binding protein 3)
- ITGBL1 (integrin subunit beta like 1)
- ZNF703 (zinc finger protein 703)
- RAB3C (RAB3C, member RAS oncogene family)
- SYT2 (synaptotagmin 2)
- ZBTB42 (zinc finger and BTB domain containing 42)
- HYCC2 (hyccin PI4KA lipid kinase complex subunit 2)
- MGAT4C (MGAT4 family member C)
- PAK6 (p21 (RAC1) activated kinase 6)
- GTPBP1 (GTP binding protein 1)
- NFAM1 (NFAT activating protein with ITAM motif 1)
- ABCF3 (ATP binding cassette subfamily F member 3)
- ATP9A (ATPase phospholipid transporting 9A)
- TNIP3 (TNFAIP3 interacting protein 3)
- FGF9 (fibroblast growth factor 9)
- CADPS (calcium dependent secretion activator)
- MRRF (mitochondrial ribosome recycling factor)
- SP1 (Sp1 transcription factor)
- HMGN5 (high mobility group nucleosome binding domain 5)
- PLCE1 (phospholipase C epsilon 1)
- FOXK1 (forkhead box K1)
- WDR37 (WD repeat domain 37)
- CLASP1 (cytoplasmic linker associated protein 1)
- DNAL1 (dynein axonemal light chain 1)
- CLEC14A (C-type lectin domain containing 14A)
- NKTR (natural killer cell triggering receptor)
- MOBP (myelin associated oligodendrocyte basic protein)
- FAM216B (family with sequence similarity 216 member B)
- GPRC5A (G protein-coupled receptor class C group 5 member A)

Weak evidence from HITS-CLIP, PMID 27418678 (7):
- FOXL2NB (FOXL2 neighbor)
- NOS1 (nitric oxide synthase 1)
- LHFPL4 (LHFPL tetraspan subfamily member 4)
- PIN1 (peptidylprolyl cis/trans isomerase, NIMA-interacting 1)
- EAF1 (ELL associated factor 1)
- TAT (tyrosine aminotransferase)
- SFN (stratifin)

Weak evidence from PAR-CLIP, HITS-CLIP, PMID 21572407 (39):
- ACSL4 (acyl-CoA synthetase long chain family member 4)
- ARF3 (ARF GTPase 3)
- ARHGAP12 (Rho GTPase activating protein 12)
- ASH1L (ASH1 like histone lysine methyltransferase)
- ASS1 (argininosuccinate synthase 1)
- BLOC1S4 (biogenesis of lysosomal organelles complex 1 subunit 4)
- CLEC12A (C-type lectin domain family 12 member A)
- CSRNP3 (cysteine and serine rich nuclear protein 3)
- CYLD (CYLD lysine 63 deubiquitinase)
- DMXL1 (Dmx like 1)
- EGR3 (early growth response 3)
- EPHB3 (EPH receptor B3)
- FAM180B (family with sequence similarity 180 member B)
- KCNJ12 (potassium inwardly rectifying channel subfamily J member 12)
- KIAA0232 (KIAA0232)
- LILRB2 (leukocyte immunoglobulin like receptor B2)
- MAPK6 (mitogen-activated protein kinase 6)
- MGAT5 (alpha-1,6-mannosylglycoprotein 6-beta-N-acetylglucosaminyltransferase)
- MYADM (myeloid associated differentiation marker)
- NBPF10 (NBPF member 10)
- NDUFA5 (NADH:ubiquinone oxidoreductase subunit A5)
- NDUFS1 (NADH:ubiquinone oxidoreductase core subunit S1)
- NUP37 (nucleoporin 37)
- PALS2 (protein associated with LIN7 2, MAGUK p55 family member)
- PELP1 (proline, glutamate and leucine rich protein 1)
- PLCXD1 (phosphatidylinositol specific phospholipase C X domain containing 1)
- RHCG (Rh family C glycoprotein)
- SLC12A2 (solute carrier family 12 member 2)
- SLC16A9 (solute carrier family 16 member 9)
- ST8SIA4 (ST8 alpha-N-acetyl-neuraminide alpha-2,8-sialyltransferase 4)
- SV2B (synaptic vesicle glycoprotein 2B)
- SYT5 (synaptotagmin 5)
- TAOK1 (TAO kinase 1)
- TIMM10 (translocase of inner mitochondrial membrane 10)
- VAC14 (VAC14 component of PIKFYVE complex)
- VEGFA (vascular endothelial growth factor A)
- ZC3H6 (zinc finger CCCH-type containing 6)
- ZNF551 (zinc finger protein 551)
- ZNF562 (zinc finger protein 562)

Weak evidence from PAR-CLIP, PMID 20371350 (10):
CBX2, GRPEL2, KCNC4, LRFN1, PAGR1, PPM1B, PTP4A2, RAB1A, WEE1, YTHDF1

Weak evidence from PAR-CLIP, PMID 21572407 (53):
ATG10 CCDC160 KCNJ3 PDZD2 TNRC6B KLHL42 UBTF RALGPS1 NLRP8 TRAF5 FKBP14 PLCL1 ATAT1 PHEX MLLT6 CRISPLD2 FRMD3 REXO2 TENT5C ZNF556 CD19 PLEKHA3 AFF2 KCNK10 IRS1
SH3PXD2A MTA3 UGT2B4 OCLN SYNCRIP ZMAT4 MC2R LHFPL3 CEMIP2 KIAA0408 SLC6A6 MTCL3 STRBP EID1 STRN DNTTIP2 TFCP2 ZC3H12C NPTXR FASTKD4 ABHD18 RASSF6 POT1 HOXA5 MESD
GSTM4 DDX5 OPN5

Weak evidence from PAR-CLIP, PMID 22012620 (19):
- ADAM33 (ADAM metallopeptidase domain 33)
- ARID3A (AT-rich interaction domain 3A)
- CCDC169 (coiled-coil domain containing 169)
- CCN2 (cellular communication network factor 2)
- CNTF (ciliary neurotrophic factor)
- DROSHA (drosha ribonuclease III)
- DYRK2 (dual specificity tyrosine phosphorylation regulated kinase 2)
- ESYT2 (extended synaptotagmin 2)
- HAT1 (histone acetyltransferase 1)
- IGBP1 (immunoglobulin binding protein 1)
- IL5RA (interleukin 5 receptor subunit alpha)
- ISLR2 (immunoglobulin superfamily containing leucine rich repeat 2)
- LRRC38 (leucine rich repeat containing 38)
- MPO (myeloperoxidase)
- POU5F1B (POU class 5 homeobox 1B)
- TATDN2 (TatD DNase domain containing 2)
- VANGL1 (VANGL planar cell polarity protein 1)
- WAPL (WAPL cohesin release factor)
- XPNPEP3 (X-prolyl aminopeptidase 3)

Weak evidence from PAR-CLIP, PMID 23446348 (66):
- AFF1 (ALF transcription elongation factor 1)
- AGPS (alkylglycerone phosphate synthase)
- AJAP1 (adherens junctions associated protein 1)
- AMMECR1 (AMMECR nuclear protein 1)
- ANKRD44 (ankyrin repeat domain 44)
- AR (androgen receptor)
- ATP6V0D1 (ATPase H+ transporting V0 subunit d1)
- BACH1 (BTB domain and CNC homolog 1)
- BRI3BP (BRI3 binding protein)
- BRMS1L (BRMS1 like transcriptional repressor)
- CASD1 (CAS1 domain sialic acid O acetyltransferase 1)
- CCT4 (chaperonin containing TCP1 subunit 4)
- CD180 (CD180 molecule)
- CFL2 (cofilin 2)
- CLIC4 (CLIC family member 4)
- COL8A1 (collagen type VIII alpha 1 chain)
- CRK (CRK proto-oncogene, adaptor protein)
- CSTF1 (cleavage stimulation factor subunit 1)
- DBT (dihydrolipoamide branched chain transacylase E2)
- DIRAS2 (DIRAS family GTPase 2)
- EIF5 (eukaryotic translation initiation factor 5)
- FBXO9 (F-box protein 9)
- HHIP (hedgehog interacting protein)
- HMGB2 (high mobility group box 2)
- IL1RAPL1 (interleukin 1 receptor accessory protein like 1)
- IL6ST (interleukin 6 cytokine family signal transducer)
- INTU (inturned planar cell polarity protein)
- IPO5 (importin 5)
- KCNK1 (potassium two pore domain channel subfamily K member 1)
- KCTD11 (potassium channel tetramerization domain containing 11)
- KLHL23 (kelch like family member 23)
- KPNA4 (karyopherin subunit alpha 4)
- LPAR3 (lysophosphatidic acid receptor 3)
- LRRC63 (leucine rich repeat containing 63)
- MMAB (metabolism of cobalamin associated B)
- MON1B (MON1 vesicular trafficking associated B)
- MSL1 (MSL complex subunit 1)
- MTHFD2 (methylenetetrahydrofolate dehydrogenase (NADP+ dependent) 2, methenyltetrahydrofolate cyclohydrolase)
- NEXMIF (neurite extension and migration factor)
- PDCD10 (programmed cell death 10)
- PHAX (phosphorylated adaptor for RNA export)
- PIAS1 (protein inhibitor of activated STAT 1)
- PIK3CG (phosphatidylinositol-4,5-bisphosphate 3-kinase catalytic subunit gamma)
- PIK3R1 (phosphoinositide-3-kinase regulatory subunit 1)
- PLAG1 (PLAG1 zinc finger)
- PLRG1 (pleiotropic regulator 1)
- RAB11FIP5 (RAB11 family interacting protein 5)
- RHOQ (ras homolog family member Q)
- RTL6 (retrotransposon Gag like 6)
- SCIN (scinderin)
- SLC35E3 (solute carrier family 35 member E3)
- STARD8 (StAR related lipid transfer domain containing 8)
- TBPL1 (TATA-box binding protein like 1)
- TECRL (trans-2,3-enoyl-CoA reductase like)
- TIGIT (T cell immunoreceptor with Ig and ITIM domains)
- TMEM132B (transmembrane protein 132B)
- TSPAN2 (tetraspanin 2)
- UBN2 (ubinuclein 2)
- UCHL3 (ubiquitin C-terminal hydrolase L3)
- VENTX (VENT homeobox)
- WDR17 (WD repeat domain 17)
- WDR72 (WD repeat domain 72)
- ZBTB20 (zinc finger and BTB domain containing 20)
- ZDHHC5 (zDHHC palmitoyltransferase 5)
- ZMYM2 (zinc finger MYM-type containing 2)
- ZNF780A (zinc finger protein 780A)

Weak evidence from PAR-CLIP, PMID 23592263 (11):
ALPK3 CANX CTBP2 FAM177A1 FLCN NR3C1 PNRC1 RIMOC1 SERINC1 SF3B3 SHOC2

Weak evidence from PAR-CLIP, PMID 24398324 (1):
- PPTC7 (protein phosphatase targeting COQ7)

Weak evidence from PAR-CLIP, PMID 26701625 (9):
GDI1, TXNRD3, SBF1, CDKN1A, CBX6, MLLT1, DAZAP2, G3BP1, SF1

Weak evidence from PAR-CLIP, PMID 27292025 (4):
ABL2, EIF4H, TMEM184B, TRMT112

microRNA: hsa-miR-8485
